Relations of Homo sapiens GIPC1 in Comparative Toxicogenomics Database, through Pathway Commons
Pathway Commons computed the links between genes from records about chemicals. Many just mean that two genes share a chemical or a treatment in the cited papers.

GIPC1 has its expression controlled by ESR2 [PMID 20884965]; PPARA [PMID 19710929].
GIPC1 has its state changed by ADIPOQ [PMID 19081562, 27156127]; AKR1C3 [PMID 19010312, 20036328, 27156127]; BMP15 [PMID 22366471, 27156127]; BMP2 [PMID 23313114, 27156127]; CGA [PMID 19501113, 20378682, 22451503, 27156127]; CGB3 [PMID 8263139, 18191855, 19368227, 20130263, 22429990, 22461451 and 2 more]; CGB5 [PMID 8263139, 18191855, 19368227, 20130263, 22429990, 22461451 and 2 more]; CGB8 [PMID 8263139, 18191855, 19368227, 20130263, 22429990, 22461451 and 2 more]; COMT [PMID 15288375, 27156127]; CYP19A1 [PMID 9435150, 16024248, 16030167, 16054388, 16569475, 21259292 and 4 more]; CYP1A1 [PMID 27156127, 31374317]; CYP2C19 [PMID 9714305, 27156127]; ESR1 [PMID 16061840, 27156127]; ESRRA [PMID 20351196, 27156127]; FGF8 [PMID 27156127]; FGF9 [PMID 22798350, 27156127]; FSHB [PMID 8263139, 17028438, 18535249, 19081562, 19501113, 22067323 and 12 more]; GDF9 [PMID 22366471, 27156127]; HSD17B1 [PMID 16054388, 18855374, 27156127]; HSD17B12 [PMID 16166196, 17280614, 17641292, 27156127]; HSD17B2 [PMID 16054388, 27156127]; HSD17B4 [PMID 16054388, 27156127]; HSD17B7 [PMID 16054388, 27156127]; IGF1 [PMID 17656051, 19081562, 21239528, 21315524, 22798350, 23152920 and 2 more]; IGF2 [PMID 24055520, 27156127].
GIPC1 has its state changed by LHB [PMID 8263139, 19394185, 23433069, 27156127]; NAMPT [PMID 23315983, 27156127]; PRL [PMID 2943108, 12650681, 27156127]; SULT1E1 [PMID 27156127]; TGFB1 [PMID 18635743, 27156127]; TNF [PMID 16030167, 27156127].
GIPC1 is affected by 17beta-estradiol [PMID 20823114, 27026707, 27156127]; 2,2',4,4'-Tetrabromodiphenyl ether [PMID 31675489]; 2,4-dibromophenyl 2,4,6-tribromophenyl ether [PMID 31675489]; 2-palmitoylglycerol [PMID 37199045]; 3,3',5,5'-tetrabromobisphenol A [PMID 31675489]; Delta(9)-tetrahydrocannabinol [PMID 18454173, 30283037]; FR900359 [PMID 37730182]; Resveratrol [PMID 23557933]; Selenium [PMID 19244175]; Vitamin E [PMID 19244175]; benzo[a]pyrene [PMID 27901495]; bisphenol A [PMID 31675489]; bucladesine [PMID 20823114]; butan-1-ol [PMID 29432896]; cisplatin [PMID 27392435]; genistein [PMID 20884965]; hydroquinone O-beta-D-glucopyranoside [PMID 17103032]; medroxyprogesterone acetate [PMID 20823114]; perfluorooctane-1-sulfonic acid [PMID 27153767]; pirinixic acid [PMID 19710929]; quercetin [PMID 15309432]; temozolomide [PMID 31758290]; valproic acid [PMID 17963808, 23179753, 25979313, 29154799].
GIPC1 is in a complex with ESR1.